Androstane-3,17-diol
Cricetinae, Comparative Toxicogenomics Database, MeSH D015113

Effects on cell and tissue processes:
- Androstane-3,17-diol results in increased lipid biosynthetic process, in Ear, Sebaceous Glands (PMID 6847239)
